Eicosanoid ligand-binding receptors

Organism: Homo sapiens
Source: Reactome R-HSA-391903

Eicosanoids, derived from polyunsaturated 20-carbon fatty acids, are paracrine and autocrine regulators of inflammation, smooth muscle contraction, and blood coagulation. The actions of eicosanoids are mediated by eicosanoid receptors, most of which are GPCRs. There are four types of eicosanoid GPCRs in humans; leukotriene, lipoxin (Brink C et al, 2003), prostanoid (Coleman RA et al, 1994) and oxoeicosanoid (Brink C et al, 2004) receptors.
PMID: 15001665, 12615958, 7938166

Part of: Class A/1 (Rhodopsin-like receptors)
Child pathways:
- Prostanoid ligand receptors
- Leukotriene receptors

Steps:

Reaction 1: Oxoeicosanoid receptor can bind oxoeicosanoid
Equation: OXER1 [plasma membrane] + 5-oxoETE [extracellular region] → OXER1:5-oxoETE [plasma membrane]
Oxoeicosanoids are a family of biologically active arachidonic acid derivatives that are associated with cellular migration. These mediators are potent chemotaxins for eosinophils, monocytes and polymorphonuclear neutrophils. They act via the OXE receptor (Hosoi T et al, 2002), expressed principally in kidney, liver as well as in eosinophils, neutrophils, and lung macrophages. The most potent ligand is 5-oxo-6,8,11,14-eicosatetraenoic acid (5-oxo-ETE). Activation of the receptor leads to calcium mobilization and the receptor was shown to be coupled to the G alpha i subunit (Jones CE et al, 2003).
Where:
  OXER1:5-oxoETE = complex of OXER1, 5-oxoETE
PMID: 12065583, 12606753

Genes (sub-pathways included) (15): CYSLTR1, CYSLTR2, GPR17, LTB4R, LTB4R2, OXER1, PTGDR, PTGDR2, PTGER1, PTGER2, PTGER3, PTGER4, PTGFR, PTGIR, TBXA2R